REN: innate immunity interactions
Curated in InnateDB. Organism: Homo sapiens.

- REN interacts with AGT (physical association). x-ray crystallography, PMID 20927107